Reaction: diphosphate + Valerianol = (2E,6E)-farnesyl diphosphate + H2O
Mass and charge balanced.
Compounds:
- diphosphate (MNXM11; chebi:33019), HO7P2, charge -3, SMILES [H]OP(=O)([O-])OP(=O)([O-])[O-]
- Valerianol (MNXM814748; keggC:C22174), C15H26O, charge 0, SMILES C[C@@H]1CCC=C2CC[C@@H](C(C)(C)O)[C@H](C)C21
- (2E,6E)-farnesyl diphosphate (MNXM1363833; chebi:175763), C15H25O7P2, charge -3, SMILES CC(C)=CCC/C(C)=C/CC/C(C)=C/COP(=O)([O-])OP(=O)([O-])[O-]
- H2O (WATER; mnx:WATER), H2O, charge 0, SMILES [H]O[H]

The same reaction in each source database:
- KEGG: trans,trans-Farnesyl diphosphate + H2O <=> Valerianol + Diphosphate

Names: (2E,6E)-farnesyl-diphosphate diphosphate-lyase (valerianol-forming); valerianol synthase
EC numbers: 4.2.3.204 (valerianol synthase)
Source identifiers: KEGG R12456
MetaNetX MNXR163855
